Organism: Homo sapiens

Receptors in cell-cell communication lists:
1. FGFR2 (Fibroblast growth factor receptor 2): listed by Baccin 2019 (via LIANA), CellCall (via LIANA), CellChatDB (via LIANA), CellChatDB v2, CellTalkDB, Cellinker (via LIANA), ConnectomeDB2025, EMBRACE (via LIANA), ICELLNET v2, LIANA consensus, LRdb, NicheNet v1, NicheNet v2, OmniPath ligrecextra, Pavlicev 2017, Ramilowski 2015, connectomeDB2020, iTALK; FGF signalling; secreted signaling; Growth factor: FGF family; secreted ligand; literature supported; stimulation; growth factor; PMID 4393358, 25772309, 16597617, 15621532
2. FGFR3 (Fibroblast growth factor receptor 3): listed by Baccin 2019 (via LIANA), CellCall (via LIANA), CellChatDB (via LIANA), CellChatDB v2, CellTalkDB, Cellinker (via LIANA), ConnectomeDB2025, EMBRACE (via LIANA), ICELLNET v2, LIANA consensus, LRdb, NicheNet v1, NicheNet v2, OmniPath ligrecextra, Pavlicev 2017, Ramilowski 2015, connectomeDB2020, iTALK; FGF signalling; secreted signaling; Growth factor: FGF family; secreted ligand; literature supported; stimulation; growth factor; PMID 4393358, 25772309, 16597617
3. FGFR4 (Fibroblast growth factor receptor 4): listed by Baccin 2019 (via LIANA), CellCall (via LIANA), CellChatDB (via LIANA), CellChatDB v2, CellTalkDB, Cellinker (via LIANA), ConnectomeDB2025, EMBRACE (via LIANA), ICELLNET v2, LIANA consensus, LRdb, NicheNet v1, NicheNet v2, OmniPath ligrecextra, Pavlicev 2017, Ramilowski 2015, connectomeDB2020, iTALK; FGF signalling; secreted signaling; Growth factor: FGF family; secreted ligand; literature supported; stimulation; growth factor; PMID 4393358, 25772309, 16597617
4. FGFR1 (Fibroblast growth factor receptor 1): listed by CellCall (via LIANA), CellChatDB (via LIANA), CellChatDB v2, CellTalkDB, Cellinker (via LIANA), ConnectomeDB2025, EMBRACE (via LIANA), ICELLNET v2, LIANA consensus, LRdb, NicheNet v1, NicheNet v2, OmniPath ligrecextra, Pavlicev 2017, Ramilowski 2015, iTALK; FGF signalling; secreted signaling; Growth factor: FGF family; putative; stimulation; growth factor; PMID 4393358, 25772309, 16597617
5. PIK3CB (Phosphatidylinositol 4,5-bisphosphate 3-kinase catalytic subunit beta isoform): listed by NicheNet v1; predicted

Ligand: FGF16
Protein name: Fibroblast growth factor 16